Class: enzyme

Ligands:
- SBI-0206965 (inhibitor, inhibition; pIC50 6.9; human; PMID 26118643)
- SBP-7455 (inhibitor, inhibition; pIC50 7.9; human; PMID 33200929)
- compound R-16 [PMID: 21967808] (inhibitor, inhibition; human; PMID 21967808)
- inlexisertib (inhibitor, inhibition; pIC50 7.0-7.6; human)

Target: unc-51 like autophagy activating kinase 1
Family: Unc-51-like kinase (ULK) family
Genes: human ULK1; mouse Ulk1; rat Ulk1